Complex: DUOX1-DUOX2-TPO-TXNDC11 complex
Species: Homo sapiens
Database: CORUM
Synonyms: DUOX1-DUOX2-TPO-EFP1 complex
Functions: plasma membrane; thyroid hormone generation
Cell line: human thyrocytes
Purification: coimmunoprecipitation
Reference: PMID 15561711

Subunits (4):
- TPO (thyroid peroxidase): Thyroid peroxidase
- TXNDC11 (thioredoxin domain containing 11): Thioredoxin domain-containing protein 11
- DUOX2 (dual oxidase 2): Dual oxidase 2
- DUOX1 (dual oxidase 1): Dual oxidase 1
